The Lactococcin A (Lactococcin A) Family (TC 1.C.22)

Transporter Classification Database family. Class 1: Channels/Pores; subclass 1.C: Pore-Forming Toxins (Proteins and Peptides). Superfamily: A Bacterial Bacteriocin (BB) Superfamily. 11 transport systems.

1.C.22.1.1  Class I lantibiotic bacteriocin Lactococcin A Gram-positive bacteria Lactococcin A precursor of Lactococcus lactis
Substrates: water, molecule, polyelectrolyte macromolecule
Protein: lcnA (P0A312) - Bacteriocin lactococcin-A - Lactococcus lactis subsp. lactis (Streptococcus lactis) - 1 TMS - Secreted / Single-pass membrane protein
PMIDs: 1622271

1.C.22.1.2  Thiol-activated peptide Lactococcin B Gram-positive bacteria Lactococcin B of Lactococcus lactis
Substrates: water, molecule, polyelectrolyte macromolecule
Protein: lcnB (P35518) - Bacteriocin lactococcin-B - Lactococcus lactis subsp. cremoris (Streptococcus cremoris) - Secreted / Single-pass membrane protein
PMIDs: 1610182, 8885398

1.C.22.1.3  Carnobactericin A (Piscicolin 61) precursor Gram-positive bacteria Carnobactericin A of Carnobacterium piscicola
Substrates: water, molecule, polyelectrolyte macromolecule
Protein: cbnBA (P38578) - Bacteriocin carnobacteriocin-A - Carnobacterium maltaromaticum (Carnobacterium piscicola) - 1 TMS - Secreted
PMIDs: 8012574, 7764997

1.C.22.1.4  Enterocin B precursor Gram-positive bacteria Enterocin B of Enterococcus faecalis
Substrates: water, molecule, polyelectrolyte macromolecule
Protein: O34017 - ENTB - Enterococcus faecium (Streptococcus faecium) - 1 TMS - Cell membrane / Lipid-anchor
PMIDs: 9245817, 10224016

1.C.22.1.5  Curvaticin FS47
Example: Curvaticin FS47 of Lactobacillus curvatus (P80323) [Gram-positive bacteria]
Substrates: water, molecule, polyelectrolyte macromolecule
Protein: P80323 - Bacteriocin curvaticin FS47 - Latilactobacillus curvatus (Lactobacillus curvatus) - 1 TMS - Secreted
PMIDs: 8031103

1.C.22.1.6  Plantaricin A precursor
Example: Plantaricin A of Lactobacillus plantarum [Gram-positive bacteria]
Substrates: water, molecule, polyelectrolyte macromolecule
Protein: plnA (P80214) - Bacteriocin plantaricin-A - Lactiplantibacillus plantarum (strain ATCC BAA-793 / NCIMB 8826 / WCFS1) (Lactobacillus plantarum) - Cell outer membrane / Lipid-anchor
Structures: 1YTR
PMIDs: 8117074, 8755874, 12566566, 8245827

1.C.22.1.7  Bouicin 255 (Paiva et al., 2011)
Example: Bouicin 255 of Streptococcus equinus (bovis) (Q6VMM8) [Bacteria]
Substrates: water, molecule, polyelectrolyte macromolecule
Protein: Q6VMM8 - Bovicin 255 variant - Streptococcus equinus

1.C.22.1.8  Amylovorin L471 (Lactobin A) (Callewaert et al. 1999).
Example: Amylovorin L471 of Lactobacillus amylvorus [Firmicutes]
Substrates: water, molecule, polyelectrolyte macromolecule
Protein: amyL (P80696) - Bacteriocin amylovorin-L - Lactobacillus amylovorus - 1 TMS - Secreted

1.C.22.1.9  Bacteriocin protein of 51 aas and 1 TMS
Example: Bacteriocin of Carnobacterium maltaromaticum (Carnobacterium piscicola)
Protein: Q46313 - Bacteriocin - Carnobacterium maltaromaticum
Structures: 5UJR

1.C.22.1.10  Lactococcin Z precursor of 70 aas and 1 TMS. It is a Lactococcus-specific bacteriocin produced by Lactococcus lactis QU 7 that shares 55.6% identity with lactococcin A. Its receptor is the mannose IIC/IID proteins (Daba et al. 2018).
Example: Lactococcin Z of Lactococcus lactis
Substrates: molecule
Protein: BAU29928.1 - lactococcin Z precursor - Lactococcus lactis

1.C.22.1.11  Ubericin K pore-forming bactericin of 81 aas and possibly 1 N-terminal TMS. It uses the mannose Enzyme II of the PTS as a receptor (Oftedal et al. 2021).
Example: Ubericin K of Streptococcus uberis
Substrates: molecule
Protein: QWX09803.1 - ubericin K - Streptococcus uberis